# carbacyclin
Type: synthetic organic

Targets:
1. DP1 receptor [PTGDR] (agonist, full agonist; pKi 6.9; human; PMID 10634944)
2. EP1 receptor [PTGER1] (agonist, full agonist; pKi 7.6; human; PMID 10634944)
3. EP2 receptor [Ptger2] (agonist, full agonist; pKi 5.8; mouse; PMID 9313928)
4. EP2 receptor [PTGER2] (agonist, full agonist; pKi 6.0; human; PMID 10634944)
5. EP3 receptor [Ptger3] (agonist, full agonist; pKi 7.5; mouse; PMID 9313928)
6. EP3 receptor [PTGER3] (agonist, full agonist; pKi 7.8; human; EP3-III isoform; PMID 10634944)
7. EP4 receptor [PTGER4] (agonist, full agonist; pKi 6.5; human; PMID 10634944)
8. EP4 receptor [Ptger4] (agonist, full agonist; pKi 5.6; mouse; PMID 9313928)
9. FP receptor [PTGFR] (agonist, full agonist; pKi 6.4-6.5; human; PMID 10634944)
10. FP receptor [Ptgfr] (agonist, full agonist; pKi 5.9; mouse; PMID 9313928)
11. IP receptor [PTGIR] (agonist, full agonist; pKi 6.5-6.6; human; PMID 10634944)
12. IP receptor [Ptgir] (agonist, full agonist; pKi 7.0; mouse; PMID 9313928)
13. TP receptor [TBXA2R] (agonist, full agonist; pKi 4.7; human; PMID 10634944)